OptFlux repository model iVS941: Oxidative Phosphorylation
Organism: Methanosarcina acetivorans C2A
5 reactions and 20 genes.
The model file names no subsystems; reactions are grouped by the subsystem or pathway that their identifiers have in BiGG, VMH, KEGG or MetaCyc, so a group may be only a fragment of its pathway.

1. ATP synthase four protons for one ATP (ATPS4r), EC 3.6.3.14
   ADP [cytosol] + 4 H [extra_organism] + Phosphate [cytosol] <=> ATP [cytosol] + 3 H [cytosol] + H2O [cytosol]
   Genes: MA_RS21695 [MA4158] or (MA_RS12655 [MA2437] and MA_RS21700 [MA4159] and MA_RS21685 [MA4156] and MA_RS21705 [MA4160] and MA_RS21680 [MA4155] and MA_RS21690 [MA4157] and ahaH [MA4152] and MA_RS21670 [MA4153]) or MA_RS21670 [MA4153]

2. calcium transport via ABC system (CA2abc), EC 3.6.3, 3.6.3.8
   ATP [cytosol] + Calcium [extra_organism] + H2O [cytosol] => ADP [cytosol] + Calcium [cytosol] + H [cytosol] + Phosphate [cytosol]
   Genes: MA_RS08700 [MA1678] or MA_RS13005 [MA2501] or MA_RS14860 [MA2833] or MA_RS21300 [MA4082] or MA_RS22895 [MA4378]

3. nitrite Reductase NADH (NTRIR2x), EC 1.7.1.15, 1.7.1.4
   5 H + 3 Nicotinamide adenine dinucleotide reduced + Nitrite => 2 H2O + 3 NAD+ + Ammonium  (cytosol)
   Genes: MA_RS03595 [MA0685] or MA_RS16545 [MA3165] or MA_RS16555 [MA3167]

4. polyphosphate kinase (PPK2)
   ATP + Diphosphate => ADP + Inorganic triphosphate  (cytosol)
   Genes: ppk1 [MA0081]

5. thioredoxin reductase NADPH (TRDR), EC 1.6.4.5, 1.8.1.9
   H + Nicotinamide adenine dinucleotide phosphate reduced + Oxidized thioredoxin => NADP+ + Reduced thioredoxin  (cytosol)
   Genes: trxB [MA1368] or trxA [MA3212]

Genes: MA_RS21695, MA_RS12655, MA_RS21700, MA_RS21685, MA_RS21705, MA_RS21680, MA_RS21690, ahaH, MA_RS21670, MA_RS08700, MA_RS13005, MA_RS14860, MA_RS21300, MA_RS22895, MA_RS03595, MA_RS16545, MA_RS16555, ppk1, trxB, trxA